Evidence supporting each step of the biosynthetic pathway for production of 8-aminoguanine from 8-nitroguanosine
Biochemical Pathways of 8-Aminoguanine Production In Sprague-Dawley and Dahl Salt-Sensitive Rats. Edwin K. Jackson, et al. Biochem Pharmacol. ;201:115076-115076. PMC10226191, F16

Red arrows and red question marks indicate open questions; and EVIDENCE represents findings that address specific questions. As questions are addressed with evidence, arrows are changed to green and question marks are changed to green checkmarks. 8-NO2-GS, 8-nitroguanosine; 8-NO2-GN, 8-nitroguanine; 8-NH2-GS, 8-aminoguanosine; 8-NH2-GN, 8-aminoguanine.
